Skin keratinocytes
Organism: Homo sapiens
Source: UniProt tissue, tissue

Members (5):
CARMIL2, IL36A, IL36RN, SEMA7A, TCF7L1